Left side:
- N(6)-methyl-L-lysyl(37)-[histone H3]: GENERIC:17190; reactive part N(6)-methyl-L-lysine residue (CHEBI:61929, position 37)
- S-adenosyl-L-methionine [S-adenosyl-L-methionine zwitterion]: CHEBI:59789; formula C15H23N6O5S, charge 1; SMILES C[S+](CC[C@H]([NH3+])C(=O)[O-])C[C@H]1O[C@@H](n2cnc3c(N)ncnc32)[C@H](O)[C@@H]1O
Right side:
- N(6),N(6)-dimethyl-L-lysyl(37)-[histone H3]: GENERIC:17191; reactive part N(6),N(6)-dimethyl-L-lysine residue (CHEBI:61976, position 37)
- S-adenosyl-L-homocysteine [S-adenosyl-L-homocysteine zwitterion]: CHEBI:57856; formula C14H20N6O5S, charge 0; SMILES Nc1ncnc2c1ncn2[C@@H]1O[C@H](CSCC[C@H]([NH3+])C(=O)[O-])[C@@H](O)[C@H]1O
- H(+) [hydron]: CHEBI:15378; formula H, charge 1; SMILES [H+]
Reaction SMILES (left to right): *N[C@@H](CCCC[NH2+]C)C(*)=O.C[S+](CC[C@H]([NH3+])C(=O)[O-])C[C@H]1O[C@@H](N2C=NC3=C2N=CN=C3N)[C@H](O)[C@@H]1O>>*N[C@@H](CCCC[NH+](C)C)C(*)=O.NC1=NC=NC2=C1N=CN2[C@@H]1O[C@H](CSCC[C@H]([NH3+])C(=O)[O-])[C@@H](O)[C@H]1O.[H+]
Status: approved, chemically balanced.

Enzymes curated in Swiss-Prot (1 proteins, 1 organisms):
- Schizosaccharomyces pombe (strain 972 / ATCC 24843) (Fission yeast): set7, Histone-lysine N-methyltransferase, H3 lysine-37 specific (Q9Y7Q6; physiological direction left-to-right; experimental; PMID:30773398)

Literature: PMID:30773398

These participants make up RHEA:67116: N(6)-methyl-L-lysyl(37)-[histone H3] + S-adenosyl-L-methionine = N(6),N(6)-dimethyl-L-lysyl(37)-[histone H3] + S-adenosyl-L-homocysteine + H(+)
Comment: RHEA:67116 part of RHEA:67108
Specific form of: N(6)-methyl-L-lysyl-[histone] + S-adenosyl-L-methionine = N(6),N(6)-dimethyl-L-lysyl-[histone] + S-adenosyl-L-homocysteine + H(+) (RHEA:21696)
